Pathway: LPS lipid A biosynthesis
Organism: Rickettsia canadensis (strain McKiel)

Class: Bacterial outer membrane biogenesis

Member: Lipid-A-disaccharide synthase, gene lpxB (A1E_03910), UniProt A8EZC6, EC 2.4.1.182
  a lipid X + a UDP-2-N,3-O-bis[(3R)-3-hydroxyacyl]-alpha-D-glucosamine = a lipid A disaccharide + UDP + H(+) [RHEA:67828]
  Function: Condensation of UDP-2,3-diacylglucosamine and 2,3-diacylglucosamine-1-phosphate to form lipid A disaccharide, a precursor of lipid A, a phosphorylated glycolipid that anchors the lipopolysaccharide to the outer membrane of the cell.
  Evidence for the pathway: by sequence model
Member: UDP-3-O-acylglucosamine N-acyltransferase, gene lpxD (A1E_00040), UniProt A8EX78, EC 2.3.1.191
  a UDP-3-O-[(3R)-3-hydroxyacyl]-alpha-D-glucosamine + a (3R)-hydroxyacyl-[ACP] = a UDP-2-N,3-O-bis[(3R)-3-hydroxyacyl]-alpha-D-glucosamine + holo-[ACP] + H(+) [RHEA:53836]
  Function: Catalyzes the N-acylation of UDP-3-O-acylglucosamine using 3-hydroxyacyl-ACP as the acyl donor. Is involved in the biosynthesis of lipid A, a phosphorylated glycolipid that anchors the lipopolysaccharide to the outer membrane of the cell.
  Evidence for the pathway: by sequence model
